One subsystem of iACB23LX: Novel high-quality model of A. baumannii ATCC 17978 (BioModels MODEL2309120001), a genome-scale metabolic model of Acinetobacter baumannii ATCC 17978: 12 reactions and 15 genes.

1. ATP phosphoribosyltransferase, EC 2.4.2.17
   ATP + 5-Phospho-alpha-D-ribose 1-diphosphate + 6 H+ -> Diphosphate + 1-(5-Phosphoribosyl)-ATP  (cytosol)
   Genes: YP_001083732.1 or YP_001084210.1

2. Phosphoribosyl-ATP pyrophosphatase, EC 3.6.1.31
   H2O + 1-(5-Phosphoribosyl)-ATP -> 3 H+ + Diphosphate + 1-(5-Phosphoribosyl)-AMP  (cytosol)
   Genes: YP_001083408.1

3. Phosphoribosyl-AMP cyclohydrolase, EC 3.5.4.19
   H2O + 1-(5-Phosphoribosyl)-AMP -> 1-(5-Phosphoribosyl)-5-[(5-phosphoribosylamino)methylideneamino]imidazole-4-carboxamide + 4 H+  (cytosol)
   Genes: YP_001083408.1

4. 1-(5-phosphoribosyl)-5-[(5-phosphoribosylamino)methylideneamino)imidazole-4-carboxamide isomerase, EC 5.3.1.16
   1-(5-Phosphoribosyl)-5-[(5-phosphoribosylamino)methylideneamino]imidazole-4-carboxamide <-> 5-[(5-phospho-1-deoxyribulos-1-ylamino)methylideneamino]-1-(5-phosphoribosyl)imidazole-4-carboxamide  (cytosol)
   Genes: YP_001086230.1

5. Imidazole-glycerol-3-phosphate synthase, EC 2.4.2.-, 4.1.3.-
   L-Glutamine + 5-[(5-phospho-1-deoxyribulos-1-ylamino)methylideneamino]-1-(5-phosphoribosyl)imidazole-4-carboxamide -> 5-Amino-1-(5-Phospho-D-ribosyl)imidazole-4-carboxamide + D-erythro-1-(Imidazol-4-yl)glycerol 3-phosphate + L-Glutamate + H+  (cytosol)
   Genes: YP_001086227.1 or YP_001086237.1

6. Imidazoleglycerol-phosphate dehydratase, EC 4.2.1.19
   D-erythro-1-(Imidazol-4-yl)glycerol 3-phosphate -> H2O + 3-(Imidazol-4-yl)-2-oxopropyl phosphate  (cytosol)
   Genes: YP_001086226.1

7. Histidinol-phosphate transaminase, EC 2.6.1.9
   L-Glutamate + 3-(Imidazol-4-yl)-2-oxopropyl phosphate -> 2-Oxoglutarate + L-Histidinol phosphate  (cytosol)
   Genes: YP_001083734.1

8. Histidase r, EC 4.3.1.3
   L-Histidine -> Ammonium + Urocanate  (cytosol)
   Genes: YP_001083570.1 or YP_001086396.1

9. Urocanase, EC 4.2.1.49
   H2O + Urocanate -> 4-Imidazolone-5-propanoate  (cytosol)
   Genes: YP_001086397.1 or YP_001086398.1

10. Imidazolonepropionase, EC 3.5.2.7
   4-Imidazolone-5-propanoate + H2O -> N-Formimidoyl-L-glutamate  (cytosol)
   Genes: YP_001086394.1

11. Formimidoylglutamase, EC 3.5.3.8
   N-Formimidoyl-L-glutamate + H2O -> Formamide + L-Glutamate  (cytosol)
   Genes: YP_001086393.1

12. Histidine decarboxylase, EC 4.1.1.22, 4.1.1.28
   H+ + L-Histidine -> Histamine extracellular + CO2  (cytosol)
   Genes: YP_001085400.1

Subsystem: Histidine metabolism